MNXR145532: 2(alpha-D-Mannosyl)-D-glycerate exchange

Reaction: 2(alpha-D-Mannosyl)-D-glycerate [side 1] = 2(alpha-D-Mannosyl)-D-glycerate [side 2]
Mass and charge balanced. Transport between compartments.

The same reaction in each source database:
- BiGG EX_manglyc_e (2(alpha-D-Mannosyl)-D-glycerate exchange): 2(alpha-D-Mannosyl)-D-glycerate [model boundary] = 2(alpha-D-Mannosyl)-D-glycerate [extracellular]
- BiGG MANGLYCtex (2-O-alpha-mannosyl-D-glycerate transport via diffusion (extracellular to periplasm)): 2(alpha-D-Mannosyl)-D-glycerate [periplasm] = 2(alpha-D-Mannosyl)-D-glycerate [extracellular]
